Abeta(dimer)-APOE complex
Homo sapiens, CORUM

The interaction between APOE and amyloid-beta (Abeta) plays a key role in AD pathogenesis. The APOE-Abeta interaction regulates Abeta aggregation and clearance and therefore directly influences the development of amyloid plaques, congophilic amyloid angiopathy and subsequent tau related pathology (PMID: 32027932). The apolipoprotein E4 (APOE4) gene is the most important genetic risk factor for sporadic Alzheimer's disease (AD). Analysis reveals APOE4 patients with AD have significantly higher oligomeric amyloid-beta burden and exacerbated synapse loss around plaques compared with APOE3 patients. APOE4 protein colocalizes with oligomeric amyloid-beta and enhances synaptic localization of oligomeric amyloid-beta. The levels of synaptic amyloid-beta monomers and SDS-stable dimers and trimers of amyloid-beta were 2- and 4-fold higher, respectively, in APOE4/APOE4 individuals with AD compared with AD patients with with APOE3/APOE3 genotype (PMID: 22637583). Since amyloid-beta was not specified from the authors, amyloid-beta precursor protein (APP) was used for annotation.

Synonyms: Abeta-APOE complex
Functions: amyloid-beta binding; apolipoprotein binding; protein dimerization activity
Disease: APOE4 and Abeta are involved in AD.
Drugs: Aducanumab reduced brain amyloid-beta plaques in a time- and dose-dependent manner and a slowed decline in cognition in the high-dose treated group. It has been the first drug targeting the AD pathologic hallmark and has effectively reduced the clinical progression of the disease, however, was only effective in the mild or early stages of AD (PMID: 36775284). Lecanemab (Leqembi) did not slow cognitive decline in APOE4 carriers; rather, it enhanced the decline in study participants with 2 APOE4 genes (PMID: 37676096).
Cell line: brains from human subjects with AD diagnosis or no cognitive deficits
Purification: far western blotting; fluorescence technology; western blot
Reference: PMID 22637583

Subunits (2):
- APP (amyloid beta precursor protein): Amyloid-beta precursor protein; 2 copies
- APOE (apolipoprotein E): Apolipoprotein E
